SLC26A9 (Homo sapiens): relations recorded in Recon X
Pathway Commons derived these pairs by rule from the database's reactions. Any PMIDs belong to those reactions, and may not test the pair.

SLC26A9 catalyses a step that follows the step catalysed by CA1 [PMID 7574487, 11101628, 11172051, 11676494, 12759755, 14600151]; CA12 [PMID 7574487, 11101628, 11172051, 11676494, 12759755, 14600151]; CA13 [PMID 7574487, 11101628, 11172051, 11676494, 12759755, 14600151]; CA2 [PMID 7574487, 11101628, 11172051, 11676494, 12759755, 14600151]; CA3 [PMID 7574487, 11101628, 11172051, 11676494, 12759755, 14600151]; CA4 [PMID 7574487, 11101628, 11172051, 11676494, 12759755, 14600151]; CA7 [PMID 7574487, 11101628, 11172051, 11676494, 12759755, 14600151]; CA9 [PMID 7574487, 11101628, 11172051, 11676494, 12759755, 14600151]; RRM1 [PMID 12759755, 14722772]; RRM2 [PMID 12759755, 14722772]; RRM2B [PMID 12759755, 14722772]; SLC11A2 [PMID 11076394, 11076396, 12759755, 14579113]; SLC13A3 [PMID 11076394, 11076396, 12759755, 14579113]; SLC13A4 [PMID 10535998, 12759755, 15607730]; SLC4A1 [PMID 1315307, 1321750, 1379744, 1664410, 1849271, 2155780 and 64 more]; SLC4A10 [PMID 12759755, 14722772]; SLC4A2 [PMID 1315307, 1321750, 1379744, 1664410, 1849271, 2155780 and 64 more]; SLC4A7 [PMID 10993873, 11875267, 12759755, 14722772]; SLC4A8 [PMID 12759755, 14722772]; SLC4A9 [PMID 11302728, 12027221, 12759755, 14722772]; SLC7A9 [PMID 11076394, 11076396, 12759755, 14579113]; SLCO1A2 [PMID 8787677, 9007731, 9334206, 12507753, 12759755]; SLCO1B1 [PMID 9007731, 9334206, 10358072, 12507753, 12759755]; SLCO1C1 [PMID 9007731, 9334206, 12507753, 12759755]; SLCO2A1 [PMID 8787677, 9334206, 12507753, 12759755].
SLC26A9 catalyses a step that follows the step catalysed by SLCO2B1 [PMID 9007731, 9334206, 12507753, 12759755]; SLCO3A1 [PMID 8787677, 9007731, 9334206, 12507753, 12759755]; SLCO4A1 [PMID 8787677, 9007731, 9334206, 12507753, 12759755].
SLC26A9 catalyses a step that precedes the step catalysed by PAPSS1 [PMID 11931637, 12716056, 12759755]; PAPSS2 [PMID 11931637, 12716056, 12759755]; RRM1 [PMID 12759755, 14722772]; RRM2 [PMID 12759755, 14722772]; RRM2B [PMID 12759755, 14722772]; SLC11A2 [PMID 11076394, 11076396, 12759755, 14579113]; SLC13A3 [PMID 11076394, 11076396, 12759755, 14579113]; SLC13A4 [PMID 10535998, 12759755, 15607730]; SLC25A10 [PMID 4441366, 12759755, 14598172]; SLC4A1 [PMID 1315307, 1321750, 1379744, 1664410, 1849271, 2155780 and 67 more]; SLC4A10 [PMID 12759755, 14722772]; SLC4A2 [PMID 1315307, 1321750, 1379744, 1664410, 1849271, 2155780 and 64 more]; SLC4A7 [PMID 10993873, 11875267, 12759755, 14722772]; SLC4A8 [PMID 12759755, 14722772]; SLC4A9 [PMID 11302728, 12027221, 12759755, 14722772]; SLC7A9 [PMID 11076394, 11076396, 12759755, 14579113]; SLCO1A2 [PMID 8787677, 9007731, 9334206, 12507753, 12759755]; SLCO1B1 [PMID 9007731, 9334206, 10358072, 12507753, 12759755]; SLCO1C1 [PMID 9007731, 9334206, 12507753, 12759755]; SLCO2A1 [PMID 8787677, 9334206, 12507753, 12759755]; SLCO2B1 [PMID 9007731, 9334206, 12507753, 12759755]; SLCO3A1 [PMID 8787677, 9007731, 9334206, 12507753, 12759755]; SLCO4A1 [PMID 8787677, 9007731, 9334206, 12507753, 12759755]; STS [PMID 1606923, 2969800, 10049998, 11886493, 12759755]; UROD [PMID 4424886, 4441366, 5099217, 8329439, 10585886, 12759755 and 1 more].
SLC26A9 controls transport of the chemical hydrogencarbonate [PMID 12759755]; sulfate [PMID 12759755].